Organism: Methylobacillus flagellatus (strain ATCC 51484 / DSM 6875 / VKM B-1610 / KT)

Member: Thymidylate synthase, gene thyA1 (Mfla_0906), UniProt Q9RAM7, EC 2.1.1.45
  dUMP + (6R)-5,10-methylene-5,6,7,8-tetrahydrofolate = 7,8-dihydrofolate + dTMP [RHEA:12104]
  Location: Cytoplasm
  Function: Catalyzes the reductive methylation of 2'-deoxyuridine-5'-monophosphate (dUMP) to 2'-deoxythymidine-5'-monophosphate (dTMP) while utilizing 5,10-methylenetetrahydrofolate (mTHF) as the methyl donor and reductant in the reaction, yielding dihydrofolate (DHF) as a by-product. This enzymatic reaction provides an intracellular de novo source of dTMP, an essential precursor for DNA biosynthesis.
  Evidence for the pathway: by sequence model

Pathway: dTTP biosynthesis (pyrimidine metabolism) in Methylobacillus flagellatus (strain ATCC 51484 / DSM 6875 / VKM B-1610 / KT).
